12-methyl-tridecanoyl-ACP (cpd11565) in ModelSEED biochemistry

formula C25H47N2O8PRS, charge -2, mass 567.0

Formed in:
- NADPH + H+ + 12-methyl-trans-tridec-2-enoyl-ACP <=> NADP + 12-methyl-tridecanoyl-ACP (rxn05428, EC 1.3.1.0)
- NADH + H+ + 12-methyl-trans-tridec-2-enoyl-ACP <=> NAD + 12-methyl-tridecanoyl-ACP (rxn05449, EC 1.3.1.0)
Consumed in:
- Malonyl-acyl-carrierprotein- + 12-methyl-tridecanoyl-ACP <=> CO2 + ACP + 14-methyl-3-oxo-pentadecanoyl-ACP (rxn05429, EC 2.3.1.0)
- CoA + 2 H+ + 12-methyl-tridecanoyl-ACP <=> fa1coa + ACP (rxn05455, EC 2.3.1.0)